Pathway figure: Scribble complex in immune cells
Paper: The Scribble Complex PDZ Proteins in Immune Cell Polarities. Dante Barreda, et al. J Immunol Res. 2020;2020:5649790. PMC7210543, F3
Text mining of the figure suggests these Homo sapiens genes: CRTAM, CDC42, ZAP70, CD4, IFNG
Text mining of the figure suggests these Mus musculus genes: Crtam, ag, Cdc42, Zap70, Cd4, Ifng

Caption: The Scribble complex in immune cells. (a) Some functions of hScrib and hDlg1 during T cell activation are illustrated. TCR stimulation induces the interaction of hScrib with CRTAM; in turn, Cdc42 and PKCζ are recruited to the TCR to regulate IFNγ and IL-22 secretion. hDlg1 is constitutively found in lipid rafts (orange) associated with Lck, Zap70, and WASp. After TCR stimulation, additional hDlg1 molecules are recruited, activating the p38 MAPK/NFAT pathway to induce cytokine production. Additionally, F-actin polymerization mediated by WASp within the same complex is involved in T cell degranulation. (b) hDlg1 regulates B cell memory responses. The PDZ-dependent interaction of hDlg1 with the BCR IgG is increased upon Ag recognition leading to pSyk recruitment and p38 MAPK activation stabilizing IgG signaling. (c) hScrib and hDlg1 regulate APC functions. In Mϕ (left), hScrib is necessary for the assembly of the NADPH oxidase complex and ROS production. In DCs (right), hDlg1 participates in cytokine production upon TLR stimulation through the stabilization of potassium channel expression on the plasma membrane. Solid arrows represent signaling events while dashed arrows represent recruitment events (see text for details).
